Measured equilibrium constants and enthalpies of enzyme-catalysed reactions
L-homoserine(aq) + NADP(ox)(aq) = L-aspartate 4-semialdehyde(aq) + NADP(red)(aq)
  92WED/LEY Method: spectrophotometry and radioactivity.
  - K' 0.01, T 310.15 K, pH 9, rating B
L-homoserine(aq) + NAD(aq) = L-aspartate 4-semialdehyde(aq) + NADH(aq)
  Black S.; Wright N.G.; J. Biol. Chem.; 213 51 (1955). Method: spectrophotometry. Buffer: Tris + HCl.
  - K' 0.0088, T 298.15 K, pH 7.9, rating C
L-homoserine(aq) + NADP(aq) = L-aspartate 4-semialdehyde(aq) + NADPH(aq)
  Black S.; Wright N.G.; J. Biol. Chem.; 213 51 (1955). Method: spectrophotometry. Buffer: Tris + HCl.
  - K' 0.00063, T 298.15 K, pH 7.9, rating C

Thermodynamics of the reactions of homoserine dehydrogenase (EC 1.1.1.3), NIST TECRDB.